Reaction: H(+) + carbamazepine + O2 + NADPH = NADP(+) + carbamazepine-10,11-epoxide + H2O
Mass and charge balanced.
Compounds:
- H(+) (MNXM1; mnx:PROTON), H, charge 1, SMILES [H+]
- carbamazepine (MNXM5653; chebi:3387), C15H12N2O, charge 0, SMILES NC(=O)N1C2=C(C=CC=C2)C=CC2=C1C=CC=C2
- O2 (MNXM735438; chebi:15379), O2, charge 0, SMILES O=O
- NADPH (MNXM738702; chebi:57783), C21H26N7O17P3, charge -4, SMILES NC(=O)C1=CN([C@@H]2O[C@H](COP(=O)([O-])OP(=O)([O-])OC[C@H]3O[C@@H](N4C=NC5=C4N=CN=C5N)[C@H](OP(=O)([O-])[O-])[C@@H]3O)[C@@H](O)[C@H]2O)C=CC1
- NADP(+) (MNXM5; chebi:58349), C21H25N7O17P3, charge -3, SMILES NC(=O)C1=CC=C[N+]([C@@H]2O[C@H](COP(=O)([O-])OP(=O)([O-])OC[C@H]3O[C@@H](N4C=NC5=C4N=CN=C5N)[C@H](OP(=O)([O-])[O-])[C@@H]3O)[C@@H](O)[C@H]2O)=C1
- carbamazepine-10,11-epoxide (MNXM7147; chebi:3388), C15H12N2O2, charge 0, SMILES NC(=O)N1C2=C(C=CC=C2)C2OC2C2=C1C=CC=C2
- H2O (WATER; mnx:WATER), H2O, charge 0, SMILES [H]O[H]

The same reaction in each source database:
- KEGG: Carbamazepine + NADPH + H+ + Oxygen <=> Carbamazepine-10,11-epoxide + NADP+ + H2O
- SABIO-RK: H+ + NADPH + O2 + Carbamazepine = H2O + NADP+ + Carbamazepine-10,11-epoxide
- ModelSEED: NADPH + O2 + H+ + Carbamazepine = H2O + NADP + Carbamazepine epoxide

Names: R08312; unspecific monooxygenase; quinine 3-monooxygenase
EC numbers: 1.14.14.-; 1.14.14.1 (unspecific monooxygenase); 1.14.14.55 (quinine 3-monooxygenase)
Source identifiers: KEGG R08312, SABIO-RK 7295, ModelSEED rxn11840
MetaNetX MNXR111864
